Ci/Gli processing signaling ( Hedgehog signaling pathway )

Organism: Homo sapiens
Source: INOH (Pathway Commons 12) MI0026156

References, PMID: 19081070

Steps in order:

Reaction 1: Phosphorylation reaction
Inputs: Ci/Gli3
Outputs: Ci/Gli3_p {phosphorylated}
Location: cytosol
Catalysed by: PKA
Where:
  Ci/Gli3: any of GLI3, GLI1, GLI2
  Ci/Gli3_p: any of GLI3, GLI1, GLI2
  PKA: family of Homo sapiens PRKACA, PRKACG, PRKACB; Drosophila melanogaster Pka-C1
References, PMID: 19081070
Followed by: step 2

Reaction 2: Phosphorylation reaction
Inputs: Ci/Gli3_p {phosphorylated}
Outputs: Ci/Gli3_p {2 x phosphorylated}
Location: cytosol
Catalysed by: GSK-3 beta
Where:
  GSK-3 beta: any of GSK3B
References, PMID: 19081070
Followed by: step 3

Reaction 3: Phosphorylation reaction
Inputs: Ci/Gli3_p {2 x phosphorylated}
Outputs: Ci/Gli3_p {3 x phosphorylated}
Location: cytosol
Catalysed by: CKI
Where:
  CKI: any of CDKN1B, CDKN1A, CDKN1C, CDKN2B, CDKN2A, CDKN2D, CDKN2C
References, PMID: 19081070
Followed by: step 4

Reaction 4: Binding
Inputs: SCF ubiquitin ligase complex {form 2} + Ci/Gli3_p {3 x phosphorylated}
Outputs: Ci/Gli3:SCF ubiquitin ligase complex {form 1}
Location: cytosol
Where:
  SCF ubiquitin ligase complex {form 2} = complex of Cul1, Rbx1, beta-TrCP, Skp1
  Cul1: family of Homo sapiens CUL1; Drosophila melanogaster Cul1
  Rbx1: family of Drosophila melanogaster Roc1a
  beta-TrCP: family of Homo sapiens BTRC; Drosophila melanogaster slmb
  Skp1: family of Homo sapiens SKP1; Drosophila melanogaster SkpA
  Ci/Gli3:SCF ubiquitin ligase complex {form 1} = complex of Ci/Gli3_p {3 x phosphorylated}, SCF ubiquitin ligase complex {form 2}
References, PMID: 19081070
Followed by: step 5

Reaction 5: Ubiquitination
Inputs: Ci/Gli3_p {3 x phosphorylated}
Outputs: Ci/Gli3_p_Ub {ubiquitinated, 3 x phosphorylated}
Location: cytosol
Catalysed by: SCF ubiquitin ligase complex {form 2}
Where:
  Ci/Gli3_p_Ub: any of GLI3, GLI1, GLI2
References, PMID: 19081070
Followed by: step 6

Reaction 6: Cleavage
Inputs: Ci/Gli3_p_Ub {ubiquitinated, 3 x phosphorylated}
Outputs: CiR/Gli3R {fragment} + SCF ubiquitin ligase complex {form 2}
Location: cytosol
Catalysed by: 26S proteasome
Where:
  CiR/Gli3R: any of GLI3, GLI1, GLI2
References, PMID: 19081070

Genes (17): BTRC, CDKN1A, CDKN1B, CDKN1C, CDKN2A, CDKN2B, CDKN2C, CDKN2D, CUL1, GLI1, GLI2, GLI3, GSK3B, PRKACA, PRKACB, PRKACG, SKP1
Drosophila melanogaster genes: Cul1, Pka-C1, Roc1a, SkpA, slmb